MNXR130110: alcohol dehydrogenase (NADP(+))

Reaction: 16-Ketoestrone + H(+) + NADPH = 16beta-hydroxyestrone + NADP(+)
Mass and charge balanced.
EC numbers: 1; 1.1.1.2 (alcohol dehydrogenase (NADP(+))); 1.1.1.62 (17beta-estradiol 17-dehydrogenase); 1.1.1.n11 (succinic semialdehyde reductase)

The same reaction in each source database:
- SABIO-RK 10864: H+ + NADPH + 16-Ketoestrone = NADP+ + 16-Hydroxyestrone
